Organism: Francisella tularensis subsp. novicida (strain ATCC 15482 / CCUG 33449 / U112)

Member: Elongation factor P, gene efp (FTN_0069), UniProt A0Q415
  Location: Cytoplasm
  Function: Involved in peptide bond synthesis. Alleviates ribosome stalling that occurs when 3 or more consecutive Pro residues or the sequence PPG is present in a protein, possibly by augmenting the peptidyl transferase activity of the ribosome. Modification of Lys-34 is required for alleviation.
  Evidence for the pathway: by sequence model

Pathway: polypeptide chain elongation (protein biosynthesis) in Francisella tularensis subsp. novicida (strain ATCC 15482 / CCUG 33449 / U112).
